pre-rRNA-processing protein TSR4
KEGG ortholog K14801
Symbol: TSR4

Functional classification:
* KEGG Orthology (KO) > Brite Hierarchies > Protein families: genetic information processing > Ribosome biogenesis
* Ribosome biogenesis > Eukaryotic type > Pre-40S particles > Export and cytoplasmic maturation factors

Genes in model organisms:
* Homo sapiens (human): PDCD2, PDCD2L
* Mus musculus (house mouse): Pdcd2, Pdcd2l
* Drosophila melanogaster (fruit fly): Zfrp8, trus
* Caenorhabditis elegans (nematode): pdcd-2
* Saccharomyces cerevisiae (budding yeast): TSR4
* Arabidopsis thaliana (thale cress): AT4G02220, AT5G64830
* Rattus norvegicus (rat): Pdcd2, Pdcd2l
* Danio rerio (zebrafish): pdcd2l, pdcd2
* Schizosaccharomyces pombe (fission yeast): tsr401
* Oryza sativa japonica (Japanese rice): 4332566, 4337167

References:
* Li Z et al. Rational extension of the ribosome biogenesis pathway using network-guided genetics. PLoS Biol 7:e1000213 (2009) doi:10.1371/journal.pbio.1000213
